Organism: Homo sapiens
Source: HumanCyc 17.1

Reactions in order:
1. L-serine + H+ + tRNAsec + ATP => diphosphate + AMP + L-seryl-tRNAsec (EC 6.1.1.11)
   enzyme: seryl-tRNA synthetase, mitochondrial precursor, encoded by SARS2; located in mitochondrion
   enzyme: Seryl-tRNA synthetase, cytoplasmic, encoded by SARS1; located in cytoplasm
2. L-seryl-tRNAsec + ATP => ADP + O-phospho-L-seryl-tRNASec (EC 2.7.1.164)
   enzyme: L-seryl-tRNA(Sec) kinase, encoded by PSTK
3. H2O + selenide + ATP => selenophosphate + AMP + phosphate (EC 2.7.9.3)
   enzyme: Selenide, water dikinase 1, encoded by SEPHS1
   enzyme: selenide water dikinase, gene not recorded
   enzyme: Selenide water dikinase, encoded by SEPHS2
4. selenophosphate + O-phospho-L-seryl-tRNASec => diphosphate + H2O + L-selenocysteinyl-tRNAsec (EC 2.9.1.2)
   enzyme: O-phosphoseryl-tRNA(Sec) selenium transferase, encoded by SEPSECS
   follows step 2

Genes (6): SARS2, SARS1, PSTK, SEPHS1, SEPHS2, SEPSECS

Pathway name: selenocysteine biosynthesis II (archaea and eukaryotes)

Identifier: PWY-6281
Pathway class: L-selenocysteine Biosynthesis
Evidence: computational, experimental
References: PMID 18252769, 17194211, 17916946

Summary:
General Background Se0 is an essential trace element for humans. The best studied biological form of Se0 is the amino acid L-selenocysteine (sec). In L-selenocysteine the thiol group of L-cysteine is replaced by a selenol group. L-selenocysteine is considered to be the 21st genetically encoded amino acid because it is co-translationally inserted into nacent polypeptide chains at an in-frame UGA nonsnense codon in the mRNA. This is done by a decoding mechanism that involves a selenocysteine insertion sequence (SECIS) element in the mRNA and coordinated interactions between RNA-protein complexes. A model for the role of these cytoplasmic and nuclear supramolecular complex interactions in L-selenocysteine biosynthesis has been proposed [PMID 16508009]. The function of L-selenocysteine in proteins remains to be completely defined, although its occurrence in the active site of some redox-active enzymes suggests a role in their catalytic mechanism. This pathway for selenocysteine biosynthesis is found in archaea and eukaryotes. About This Pathway The pathway shown here is found in humans [PMID 17194211]. It is an indirect, tRNA-dependent pathway for amino acid biosynthesis in which the amino acid is synthesized on its tRNA. A non-cognate amino acid is first attached to the tRNA and is then converted to the cognate amino acid by tRNA-dependent modifying enzymes. Other examples of an indirect, tRNA-dependent amino acid biosynthetic pathway are L-asparagine biosynthesis III (tRNA-dependent) and L-glutamine biosynthesis II (tRNA-dependent) (as compared with tRNA charging). In this pathway, an L-seryl-[tRNAsec] is first converted to an O-phospho-L-seryl-[tRNASec] by a kinase and the O-phosphoserine-containing product is transformed to L-selenocysteine by SepSecS. selenophosphate is the Se0 donor, synthesized from hydrogen selenide and ATP by selenophosphate synthetase (in [PMID 17346238]). Reviewed in [PMID 18252769, 17916946]. In this pathway of L-selenocysteine biosynthesis on tRNAsec, tRNAsec is charged with L-serine. The seryl moiety of the an L-seryl-[tRNAsec] formed is phosphorylated by MONOMER-14956 to form an an O-phospho-L-seryl-[tRNASec] intermediate which is then modified to an L-selenocysteinyl-[tRNAsec] by O-phosphoseryl-tRNA:selenocysteinyl-tRNA synthase. Thus, the backbone for L-selenocysteine is L-serine. Although the pathway is identical in archaea and eukaryota, a difference between them in tRNAsec identity elements for the phosphorylation reaction has been found. Reviewed in [PMID 18252769, 17916946]. an L-seryl-[tRNAsec] is first converted to an O-phospho-L-seryl-[tRNASec] by MONOMER-14956 and the bound O-phospho-L-serine is converted to L-selenocysteine by O-phosphoseryl-tRNA:selenocysteinyl-tRNA synthase using selenophosphate. Reviewed in [PMID 18252769, 17916946].
